Curated chemical-gene interactions, Comparative Toxicogenomics Database
Organism: Homo sapiens

The compound results in decreased phosphorylation of protein:
- JAK2, STAT3 (PMID 38663798)

The compound results in increased expression of protein:
- CDX2 (PMID 38663798)

Interactions in context:
- the compound inhibits the reaction [IL6 protein results in decreased expression of TJP1 protein] (PMID 38663798)
- the compound inhibits the reaction [Lipopolysaccharides results in decreased expression of TJP1 protein] (PMID 38663798)

Effects on cell and tissue processes:
- the compound results in increased cell death, in Blood, Cell Line, Tumor (PMID 27099147)
- the compound results in increased cell death, in K562 Cells (PMID 27099147)
- the compound results in increased positive regulation of alkaline phosphatase activity, in Caco-2 Cells (PMID 38663798)
- the compound affects tight junction assembly, in Caco-2 Cells (PMID 38663798)

Compound: tizoxanide (MeSH C104067)
